IscR regulon
Shewanella halifaxensis HAW-EB4, RegPrecise 3

Biological process: Iron-sulfur cluster biogenesis
Effector: Iron-sulfur cluster redox state
Regulator family: Rrf2
Regulator locus tag: Shal_1571
Regulog: IscR - Shewanellaceae
Regulator type: Transcription factor
Regulation mode: repressor
Size: 11 genes in 5 operons
Method: comparative genomics reconstruction; positions are relative to the first gene's start codon

Regulated operons:
Operon erpA
  Site: TTACTTGAACAAAACACTCAGGTAT at -64 (score 5.7)
  erpA (Shal_1036): ErpA, essential respiratory protein A / probable iron binding protein from the HesB_IscA_SufA family
Operon nfuA
  Site: AATTCTTACTAAAACACTCAGGTTT at -47 (score 4.5)
  nfuA (Shal_0247): NfuA Fe-S protein maturation
Operon dnrN
  Site: TTACTTGAGCATTTTACTCAGGTAA at -104 (score 5.7)
  dnrN (Shal_3908): Nitric oxide-dependent regulator DnrN or NorA
Operon iscR-iscS-iscU-iscA-hscB-hscA-fdx
  Sites: ATACCTGACCAAATAGCTAGGCTTA at -90 (score 4.5); ATACTTGACTGAAACGGTCGGGTAT at -65 (score 6)
  iscR (Shal_1571): Iron-sulfur cluster regulator IscR
  iscS (Shal_1572): Cysteine desulfurase (EC 2.8.1.7), IscS subfamily
  iscU (Shal_1573): Iron-sulfur cluster assembly scaffold protein IscU
  iscA (Shal_1574): Iron binding protein IscA for iron-sulfur cluster assembly
  hscB (Shal_1575): Chaperone protein HscB
  hscA (Shal_1576): Chaperone protein HscA
  fdx (Shal_1577): ferredoxin, 2Fe-2S type, ISC system
Operon ygbA
  Site: ATAACCCAGTAACTTACTAAGGTAT at -28 (score 5.1)
  ygbA (Shal_3986): hypothetical protein involved in nitrosative stress
